Transcriptional coregulator SSA1 (gene SSA1, UniProt F5HB71, HMDBP13690)

Organism: Cryptococcus deneoformans B-3501A
Specific function: Transcriptional coregulator that functions together with transcription factor HSF1 (PubMed:17040492). Positively regulates the expression of laccase LAC1 during glucose starvation (By similarity).
Domains: HSP70 (PF00012)

Associated metabolites:
Laccase

Pathways:
Endocytosis (map04144); Protein processing in endoplasmic reticulum (map04141); Spliceosome (map03040)

Gene Ontology:
Cellular component: nucleus
Molecular function: ATP binding; transcription cofactor activity; ATPase activity

References:
PMID 15653466, PMID 17040492